Organism: Schizosaccharomyces pombe
Source: Gene Ontology annotations (PomBase)

Targets (1):
- ilv1 (SPBP35G2.07), acetolactate synthase catalytic subunit: target of acetolactate synthase regulator activity, sequence similarity

Protein: ilv6
Regulator gene: SPBC14C8.04, acetolactate synthase regulatory subunit Ilv6
